Reaction: malonyl-CoA + Apiin + H(+) = CoA + malonylapiin
Mass and charge balanced.

The same reaction in each source database:
- ModelSEED: Malonyl-CoA + Apiin = CoA + Malonylapiin

Names: malonyl-CoA:flavone-7-O-beta-D-glucoside 6''-O-malonyltransferase; R04618; isoflavone-7-O-beta-glucoside 6''-O-malonyltransferase
EC numbers: 2.3.1.115 (isoflavone-7-O-beta-glucoside 6''-O-malonyltransferase)
Source identifiers: ModelSEED rxn03165
MetaNetX MNXR195783
